Organism: Bos taurus
Type: enzyme
General function: Involved in heparin binding
Specific function: Most important serine protease inhibitor in plasma that regulates the blood coagulation cascade. AT-III inhibits thrombin, matriptase-3/TMPRSS7, as well as factors IXa, Xa and XIa. Its inhibitory activity is greatly enhanced in the presence of heparin (By similarity).

## Associated metabolites
Heparin

Protein: Antithrombin-III (gene SERPINC1, UniProt P41361, BMDBP01402)